Automatic matches of the figure's words to Homo sapiens gene names (unchecked): IGF1, IGF1R, GRB2, TSC2, TSC1, RHEB, MTOR, RICTOR, FLI1
Automatic matches of the figure's words to Mus musculus gene names (unchecked): Grb2, ras, Tsc2, Tsc1, Rheb, Mtor, Rictor, Fli1

Caption: Insulin receptor substrate 1 (IRS1) and phosphatidylinositol 3-kinases (PI3K) are activated by insulin and/or IGF1 signaling at the insulin receptor level. PDK1 and Akt are recruited to the plasma membrane by products of PI3K, PIP2, PIP3 (phosphatidylinositol 3,4,5 trisphosphate and phosphatidylinositol 3,4 bisphosphate). After this event there is phosphorylation and activation of Akt by the mTORC2 complex (mTOR + mLST8+ Rictor). This leads to a chain of activation of numerous targets by Akt. The TSC1/2 complex is also phosphorylated in this fashion. By this mechanism inactivation of TSC2’s GAP activity for the small G protein Rheb is initiated. Subsequently, the new mTORC1 complex (mTOR + mLST8+Raptor) is activated by GTP-bound Rheb and phosphorylates proteins like S6K. This starts a negative feedback loop to modulate auto-activity, through a S6K-mediated pathway decrease in the activation of PI3K. IGF1R antibody inhibits IGF1R signaling and rapalogs inhibit mTORC1 short term, and eventually inhibit mTORC 2 with chronic exposure and also suppress EWS/FLI1 which drives tumorigenesis in Ewing’s sarcoma.
Paper: Ewing’s Sarcoma: Overcoming the Therapeutic Plateau. Vivek Subbiah, et al. Discov Med. ;13(73):405-415. PMC3893930, F2
Pathway figure: Ewing’s Sarcoma: Overcoming the Therapeutic Plateau
